MNXR147410: phenylserine aldolase

Reaction: glycine (MNXM29) + benzaldehyde (MNXM371) = L-threo-3-phenylserine (MNXM736574)
Mass and charge balanced.
Compounds:
- glycine (MNXM29; chebi:57305), C2H5NO2, charge 0, SMILES [NH3+]CC(=O)[O-]
- benzaldehyde (MNXM371; chebi:17169), C7H6O, charge 0, SMILES O=CC1=CC=CC=C1
- L-threo-3-phenylserine (MNXM736574; chebi:57901), C9H11NO3, charge 0, SMILES [NH3+][C@H](C(=O)[O-])[C@@H](O)C1=CC=CC=C1
EC numbers: 2.1.2.1 (glycine hydroxymethyltransferase); 4.1.2.26 (phenylserine aldolase)

The same reaction in each source database:
- MetaCyc PHENYLSERINE-ALDOLASE-RXN: L-threo-3-phenylserine <=> glycine + benzaldehyde
- Rhea 21712: L-threo-3-phenylserine = benzaldehyde + glycine
- SABIO-RK 1864: L-threo-3-Phenylserine = Glycine + Benzaldehyde
- ModelSEED rxn20540 (phenylserine aldolase; L-threo-3-phenylserine benzaldehyde-lyase; L-threo-3-phenylserine benzaldehyde-lyase (glycine-forming); PHENYLSERINE-ALDOLASE-RXN.c): (2S,3S)-2-amino-3-hydroxy-3-phenylpropanoate = Glycine + Benzaldehyde
